retinal cone cell development enabled by thrb Drer
GO-CAM causal activity model. Organism: Danio rerio.

Activities:
1. activity of thrb [mutant phenotype: PMID 32541022]
   is causally upstream of or within retinal cone cell differentiation [mutant phenotype: PMID 32541022]

Gene products: thrb